Class: enzyme

Ligands:
1. FRAX486 (inhibitor, inhibition, family selective; pIC50 7.3; human; PMID 23509247)
2. FRAX597 (inhibitor, inhibition, family selective; pIC50 7.7; human; PMID 23960073)
3. PF-3758309 (inhibitor, inhibition, non-selective; pIC50 7.0; human; PMID 26191365)
4. compound 4 [PMID: 24432870] (inhibitor, inhibition; pIC50 5.0; human; PMID 26191365)

Target: p21 (RAC1) activated kinase 3
Family: PAKA subfamily
Genes: human PAK3; mouse Pak3; rat Pak3